Pcdhgc3 (MGI:MGI:1935201)
Organism: Mus musculus
Type: Gene Ontology causal activity model

Annotated activities:
- Pcdhgc3 acts causally upstream of or within calcium-dependent cell-cell adhesion [PMID 8575755]
- Pcdhgc3 acts causally upstream of or within negative regulation of neuron apoptotic process (occurs in cerebral cortex GABAergic interneuron; occurs in neocortex) [PMID 32633719]
- Pcdhgc3 acts causally upstream of or within synapse organization (occurs in spinal cord) [PMID 22884324]
- Pcdhgc3 acts causally upstream of or within homophilic cell-cell adhesion [PMID 8575755]
Other statements:
- Pcdhgc3 (located in cell-cell junction) [PMID 8575755]
- Pcdhgc3 (located in membrane) [PMID 15347688]
- Pcdhgc3 (located in plasma membrane) [PMID 8575755]
- negative regulation of neuron apoptotic process (occurs in neocortex) [PMID 32633719]